Pathway figure: Genetic and epigenetic mechanisms of gene regulation during lens development
Paper: PMC2136409
Automatic matches of the figure's words to Homo sapiens gene names (unchecked): BMP4, LHX2, BMP7, SOX2, HES1, SIX3, PAX6, EYA1, FOXE3, CDH2, CDK2
